CCL11: innate immunity interactions
Curated in InnateDB. Organism: Homo sapiens.

- BCL6 physically associates with CCL11 gene (physical association; BCL6 DNA, CCL11 DNA). chromatin immunoprecipitation assay, epithelial cell of lung, lung adenocarcinoma cell line, PMID 21801248
- CCL11 physically associates with CCR3 (physical association; CCL11 DNA). competition binding, PMID 16102831
- CCR2 physically associates with CCL11 (eotaxin) (physical association; CCL11 DNA). competition binding, monocyte, peripheral blood, PMID 11264152
- CCR2 physically associates with CCL11 (eotaxin) (physical association; CCL11 DNA). competition binding, pre-B-I cell, pre-B-lymphocyte, PMID 11264152
- CCR5 physically associates with CCL11 (eotaxin) (physical association; CCL11 DNA). competition binding, epithelial cell, ovary, PMID 10477718
- NR3C1 physically associates with CCL11 promoter (physical association; CCL11 DNA). chromatin immunoprecipitation assay, smooth muscle cell, aorta smooth muscle cell line, PMID 15531761
- PPARG physically associates with CCL11 promoter (physical association; CCL11 DNA). chromatin immunoprecipitation assay, smooth muscle cell, aorta smooth muscle cell line, PMID 15531761
- RELA physically associates with CCL11 promoter (physical association; CCL11 DNA). chromatin immunoprecipitation assay, smooth muscle cell, aorta smooth muscle cell line, PMID 15531761
- RELA physically associates with CCL11 promoter (physical association; CCL11 DNA). electrophoretic mobility supershift assay, epithelial cell, bronchial epithelial cell line, PMID 10586089
- STAT6 physically associates with CCL11 gene (physical association; CCL11 DNA). chromatin immunoprecipitation assay, epithelial cell of lung, lung adenocarcinoma cell line, PMID 21801248
- STAT6 physically associates with CCL11 promoter (physical association; CCL11 DNA). chromatin immunoprecipitation assay, fibroblast, lung fibroblast, PMID 22573806